An enzyme class
Reactions measured:
- NAD+ + Reduced glutathione + Formaldehyde <-> NADH + H+ + S-Formylglutathione
- NAD+ + Reduced glutathione + D-Lactaldehyde <-> NADH + H+ + (R)-S-Lactoylglutathione
- NAD+ + Ethanol <-> NADH + H+ + Acetaldehyde
- NAD+ + 1-Octanol <-> NADH + H+ + 1-Octanal
- NAD+ + 12-Hydroxydodecanoic acid <-> NADH + H+ + 12-Oxododecanoic acid
- NAD+ + 1-Pentanol <-> NADH + H+ + 1-Pentanal
- Reduced glutathione + Formaldehyde <-> S-(Hydroxymethyl)glutathione
- NAD+ + S-(Hydroxymethyl)glutathione <-> NADH + H+ + S-Formylglutathione
- NAD+ + S-(Hydroxymethyl)-8-thiooctanoate <-> NADH + H+ + S-Formyl-8-thiooctanoate
- NAD+ + H2O + Formaldehyde + S-Ethyl glutathione <-> NADH + H+ + Ethanol + S-Formylglutathione
- NAD+ + Reduced glutathione + Methylglyoxal <-> NADH + H+ + S-Pyruvylglutathione

EC 1.1.1.284, S-(hydroxymethyl)glutathione dehydrogenase (SABIO-RK enzyme)
Other names: S-(hydroxymethyl)glutathione:NAD+ oxidoreductase; NAD-linked formaldehyde dehydrogenase (incorrect); formaldehyde dehydrogenase (incorrect); formic dehydrogenase (incorrect); class III alcohol dehydrogenase; ADH3; chi-ADH; FDH (incorrect); formaldehyde dehydrogenase (glutathione) (incorrect); GS-FDH (incorrect); glutathione-dependent formaldehyde dehydrogenase (incorrect); NAD-dependent formaldehyde dehydrogenase; GD-FALDH; NAD- and glutathione-dependent formaldehyde dehydrogenase
Class: Oxidoreductases > Acting on the CH-OH group of donors > With NAD(+) or NADP(+) as acceptor